EC 3.1.26.12: ribonuclease E (BRENDA) (part 4 of 4)

Chung, D.H.; Min, Z.; Wang, B.C.; Kushner, S.R. Single amino acid changes in the predicted RNase H domain of Escherichia coli RNase G lead to complementation of RNase E deletion mutants (2010), RNA, 16, 1371-1385.
Organisms: Escherichia coli
Protein: gene rne
Natural substrates and products: pre-tRNACys + H2O -> tRNACys + 3'-leader of tRNA; pre-tRNAHis + H2O -> tRNAHis + 3'-leader of tRNA; pre-tRNAPro + H2O -> tRNAPro + 3'-leader of tRNA
Function: malfunction (absence of RNase E differentially affects the decay of specific mRNAs. Neither the native nor N-terminal extended form of RNase G can restore the growth defect associated with either the rne-1 or rneD1018 alleles even when expressed at very high protein levels. In contrast, two distinct spontaneously derived single amino acid substitutions within the predicted RNase H domain of RNase G, generating the rng-219 and rng-248 alleles, result in complementation of the growth defect associated with various RNase E mutants); metabolism (the endoribonuclease RNase E of Escherichia coli is an essential enzyme that plays a major role in all aspects of RNA metabolism); physiological function (RNase E is essential for cell viability and plays a major role in mRNA decay, rRNA maturation, tRNA processing, and a variety of other aspects of RNA metabolism. Maturation of tRNACys, tRNAHis, and tRNAPro but not tRNAAsn is completely dependent on RNase E); physiological function (neither the native nor N-terminal extended form of RNase G can restore the growth defect associated with RNase E deletion mutants even when expressed at very high protein levels. In contrast, two distinct spontaneously derived single amino acid substitutions within the predicted RNase H domain of RNase G, generating the rng-219 and rng-248 alleles, result in complementation of the growth defect associated with various RNase E mutants, suggesting that this region of the two proteins may help distinguish their in vivo biological activities)
Variants: neither the native nor N-terminal extended form of RNase G can restore the growth defect associated with either the rne-1 or rneD1018 alleles even when expressed at very high protein levels. In contrast, two distinct spontaneously derived single amino acid substitutions within the predicted RNase H domain of RNase G, generating the rng-219 and rng-248 alleles, result in complementation of the growth defect associated with various RNase E mutants. Construction of rneD1018/rng-219 and rneD1018/rng-248 double mutants. Domain swaps between RNase E and RNase G generate proteins that do not complement RNase E deficiency
Names used: endoribonuclease E; endoribonuclease RNase E; RNase E

Beloglazova, N.; Brown, G.; Zimmerman, M.D.; Proudfoot, M.; Makarova, K.S.; Kudritska, M.; Kochinyan, S.; Wang, S.; Chruszcz, M.; Minor, W.; Koonin, E.V.; Edwards, A.M.; Savchenko, A.; Yakunin, A.F. A novel family of sequence-specific endoribonucleases associated with the clustered regularly interspaced short palindromic repeats (2008), J. Biol. Chem., 283, 20361-20371.
Organisms: Saccharolobus solfataricus, Saccharolobus solfataricus P2
Protein: cas21 (Q97YC2) [Saccharolobus solfataricus, Saccharolobus solfataricus P2]
Substrates and products: single-stranded RNA + H2O -> ? (preferentially cleaves single-stranded RNAs within U-rich regions. Most cleavage sites contained one or two U. It cleaves the phosphodiester linkage on the 3'-side and generates 5'-phosphate- and 3'-hydroxyl-terminated oligonucleotides. The enzyme cleaves these substrates only in close proximity to the 5'- or 3'-ends suggesting that it requires the presence of a free RNA end. Oligoribonucleotides as short as 10 nt can serve as SSO1404 substrates. Tyr-9, Asp-10, Arg-17, Arg-19, Arg-31, and Phe-37 are important for enzymatic activity. Asp-10 might be the principal catalytic residue. No cleavage of dsRNA substrates prepared by annealing ssRNA substrates. No nuclease activity against either of the DNA substrates. The 39 nucleotide ssRNA substrate AAAUACG-/-U-/-U-/-UUCUCCAUUGUCAUAUUGCGCAUAAGUUGA shows the highest activity among the ssRNA substrates tested) [Saccharolobus solfataricus, Saccharolobus solfataricus P2]
Metals and ions: K+ (100 mM, required) [Saccharolobus solfataricus]; Mg2+ (5 mM, required) [Saccharolobus solfataricus]
Function: physiological function (the role in the CRISPR-mediated anti-phage defense might involve degradation of phage or cellular mRNAs) [Saccharolobus solfataricus]
Variants: D10A (inactive mutant enzyme) [Saccharolobus solfataricus]; D13A (mutant enzyme shows wild-type level activity) [Saccharolobus solfataricus]; D14A (mutant enzyme shows wild-type level activity) [Saccharolobus solfataricus]; D65A (2fold drop in activity compared to wild-type) [Saccharolobus solfataricus]; F37A (inactive mutant enzyme) [Saccharolobus solfataricus]; N18A (mutant enzyme shows wild-type level activity) [Saccharolobus solfataricus]; Q33A (slightly reduced activity) [Saccharolobus solfataricus]; R17A (very low activity) [Saccharolobus solfataricus]; R19A (very low activity) [Saccharolobus solfataricus]; R31A (inactive mutant enzyme) [Saccharolobus solfataricus]; R67A (mutant enzyme shows wild-type level activity) [Saccharolobus solfataricus]; S35A (slightly reduced activity) [Saccharolobus solfataricus]; T12A (2fold drop in activity compared to wild-type) [Saccharolobus solfataricus]; Y34A (slightly reduced activity) [Saccharolobus solfataricus]; Y9A (very low activity) [Saccharolobus solfataricus]
Subunits: dimer (2 * 11936, calculated from sequence) [Saccharolobus solfataricus]
Molecular weight: 11936 Da (2 * 11936, calculated from sequence) [Saccharolobus solfataricus]; 23700 Da (gel filtration) [Saccharolobus solfataricus]
pH optimum: 8.5-9 [Saccharolobus solfataricus]
pH range: 7-10 [Saccharolobus solfataricus]
Crystal structure: hanging drop vapor diffusion method. The crystal structure of SSO1404 is solved at 1.6 A resolution revealing the first ribonuclease with a ferredoxin-like fold [Saccharolobus solfataricus]
Cloning: expressed as a fusion with an N-terminal His6 tag in Escherichia coli strain BL21 (DE3) [Saccharolobus solfataricus]
Names used: SSO1404 (locus name) [Saccharolobus solfataricus]

Viegas, S.C.; Mil-Homens, D.; Fialho, A.M.; Arraiano, C.M. The virulence of Salmonella enterica serovar Typhimurium in the insect model Galleria mellonella is impaired by mutations in RNase E and RNase III (2013), Appl. Environ. Microbiol., 79, 6124-6133.
Organisms: Salmonella enterica
Protein: serovar typhimurium
Function: malfunction (mutations in endoribonucleases RNase E reduce Salmonella virulence capacity. Mutants display an impaired motility, by forming a barely detectable motility ring after 8 h of incubation that remains much smaller than the one formed by the wild type after 24 h of incubation)
Cloning: expressed in Escherichia coli DH5alpha cells
Names used: RNase E; Rne

Martinez, V.P.; Deho, G.; Simons, R.W.; Garcia-Mena, J. Ribonuclease PH interacts with an acidic ribonuclease E site through a basic 80-amino acid domain (2014), FEMS Microbiol. Lett., 355, 51-60.
Organisms: Escherichia coli, Escherichia coli CA244
Natural substrates and products: RNA + H2O -> ? [Escherichia coli, Escherichia coli CA244]
Substrates and products: RNase PH interacts with the carboxy-terminal end of RNase E [Escherichia coli, Escherichia coli CA244]
Subunits: x * 140000, SDS-PAGE [Escherichia coli]
Molecular weight: 140000 Da (x * 140000, SDS-PAGE) [Escherichia coli]
Names used: RNase E [Escherichia coli]; Rne [Escherichia coli]

Tamura, M.; Moore, C.J.; Cohen, S.N. Nutrient dependence of RNase E essentiality in Escherichia coli (2013), J. Bacteriol., 195, 1133-1141.
Organisms: Escherichia coli, Escherichia coli MG1655
Natural substrates and products: RNA + H2O -> ? [Escherichia coli, Escherichia coli MG1655]
Function: metabolism (the enzyme is required for glycolysis) [Escherichia coli]; physiological function (Escherichia coli cells normally require RNase E activity to form colonies) [Escherichia coli]
Names used: RNase E [Escherichia coli]

Baumgardt, K.; Charoenpanich, P.; McIntosh, M.; Schikora, A.; Stein, E.; Thalmann, S.; Kogel, K.H.; Klug, G.; Becker, A.; Evguenieva-Hackenberg, E. RNase E affects the expression of the acyl-homoserine lactone synthase gene sinI in Sinorhizobium meliloti (2014), J. Bacteriol., 196, 1435-1447.
Organisms: Sinorhizobium meliloti, Sinorhizobium meliloti Rm2011
Natural substrates and products: RNA + H2O -> ? [Sinorhizobium meliloti, Sinorhizobium meliloti Rm2011]
Function: metabolism (RNase E-dependent degradation of sinI mRNA from the 5'-end is one of the steps mediating a high turnover of sinI mRNA, which allows the Sin quorum-sensing system to respond rapidly to changes in transcriptional control of N-acyl-homoserine lactone production. RNase E acts on the 5'-untranslated region of sinI independently of the posttranscriptional regulator Hfq) [Sinorhizobium meliloti]
Cloning: expressed in Escherichia coli JM109 cells [Sinorhizobium meliloti]
Names used: RNase E [Sinorhizobium meliloti]; Rne [Sinorhizobium meliloti]

Clarke, J.E.; Kime, L.; Romero A, D.; McDowall, K.J. Direct entry by RNase E is a major pathway for the degradation and processing of RNA in Escherichia coli (2015), Nucleic Acids Res., 42, 11733-11751.
Organisms: Escherichia coli
Natural substrates and products: RNA + H2O -> ?
Substrates and products: 5'-triphosphorylated mRNA fragment + H2O -> ?
Variants: T170V (the mutant shows considerably reduced activity compared to the wild type enzyme)
Names used: endoribonuclease E; RNase E

Kime, L.; Clarke, J.E.; Romero A, D.; Grasby, J.A.; McDowall, K.J. Adjacent single-stranded regions mediate processing of tRNA precursors by RNase E direct entry (2014), Nucleic Acids Res., 42, 4577-4589.
Organisms: Escherichia coli
Natural substrates and products: RNA + H2O -> ?
Function: metabolism (direct entry by RNase E has a major role in bacterial RNA metabolism. Direct entry is mediated by specific unpaired regions that are adjacent to, but not contiguous with, segments cleaved by RNase E. A 5'-monophosphate is not required to activate the catalytic step)
Variants: T170V (the mutant can cleave a 5'-triphosphorylated transcript efficiently at E3 or E5, but not both)
Names used: RNase E

Manasherob, R.; Miller, C.; Kim, K.S.; Cohen, S.N. Ribonuclease E modulation of the bacterial SOS response (2012), PLoS ONE, 7, e38426.
Organisms: Escherichia coli
Natural substrates and products: RNA + H2O -> ?
Function: malfunction (RNase E deletion or inactivation of temperature-sensitive RNase E protein precludes normal initiation of the SOS response. RNase E-deficient cells remain able to produce RNA and protein during the period when SOS response is inhibited by lack of the enzyme); physiological function (RNase E function is required to mount a normal SOS response)
Names used: ribonuclease E; RNase E

Kim, D.; Song, S.; Lee, M.; Go, H.; Shin, E.; Yeom, J.H.; Ha, N.C.; Lee, K.; Kim, Y.H. Modulation of RNase E activity by alternative RNA binding sites (2014), PLoS ONE, 9, e90610.
Organisms: Escherichia coli, Escherichia coli KSL2003
Natural substrates and products: RNA + H2O -> ? [Escherichia coli, Escherichia coli KSL2003]
Variants: Q36R (the mutant is hyperactive in comparison to wild type enzyme. The mutation enhances the RNA binding to the catalytic site of the enzyme) [Escherichia coli]; Y25A (the mutant is hypoactive in comparison to wild type enzyme. The mutation increases the RNA binding to the multimer formation interface between amino acid residues 427 and 433) [Escherichia coli]
Names used: endoribonuclease E [Escherichia coli]; RNase E [Escherichia coli]; Rne [Escherichia coli]

Murashko, O.N.; Kaberdin, V.R.; Lin-Chao, S. Membrane binding of Escherichia coli RNase E catalytic domain stabilizes protein structure and increases RNA substrate affinity (2012), Proc. Natl. Acad. Sci. USA, 109, 7019-7024.
Organisms: Escherichia coli
Natural substrates and products: RNA + H2O -> ?
Localisation: cytoplasmic membrane (enzyme membrane binding induces changes in secondary protein structure and enzymatic activation by stabilizing the protein-folding state and increasing its binding affinity for ist substrate)
Stability: liposome binding stabilizes protein folding and prevents protein structure changes during thermal denaturation
Cloning: expressed in Escherichia coli DG5alpha and BL21(DE3) cells
Names used: RNase E; Rne

Zhang, J.Y.; Deng, X.M.; Li, F.P.; Wang, L.; Huang, Q.Y.; Zhang, C.C.; Chen, W.L. RNase E forms a complex with polynucleotide phosphorylase in cyanobacteria via a cyanobacterial-specific nonapeptide in the noncatalytic region (2014), RNA, 20, 568-579.
Organisms: Anabaena sp., Anabaena sp. PCC 7120, Synechocystis sp.
Natural substrates and products: 9S-RNA + H2O -> ? [Anabaena sp., Synechocystis sp., Anabaena sp. PCC 7120]; RNase E forms a complex with polynucleotide phosphorylase in cyanobacteria via a cyanobacterial-specific nonapeptide in the noncatalytic region [Anabaena sp., Synechocystis sp., Anabaena sp. PCC 7120]
Cloning: expressed in Escherichia coli BL21(DE3) cells [Anabaena sp., Synechocystis sp.]
Purification: Ni-NTA column chromatography [Anabaena sp., Synechocystis sp.]
Names used: RNase E [Anabaena sp., Synechocystis sp.]; RneC [Anabaena sp., Synechocystis sp.]

Kim, D.; Kim, Y.H.; Jang, J.; Yeom, J.H.; Jun, J.W.; Hyun, S.; Lee, K. Functional Analysis of Vibrio vulnificus orthologs of Escherichia coli RraA and RNase E (2016), Curr. Microbiol., 72, 716-722 .
Organisms: Vibrio vulnificus
Inhibitors (-): RraAV1 (inhibits the enzymatic activity of RNase EV in vivo and in vitro by interacting with the C-terminal domain of RNase EV. RraAV1 efficiently inhibits the ribonucleolytic activity of RNase EV on BR10 + hpT, a synthetic oligonucleotide containing the RNase E cleavage site of RNA I)
Names used: RNase EV

Thompson, K.; Zong, J.; Mackie, G. Altering the divalent metal ion preference of RNase E (2015), J. Bacteriol., 197, 477-482 .
Organisms: Escherichia coli, Escherichia coli K12
Protein: rne (P21513) [Escherichia coli, Escherichia coli K12]
Substrates and products: 5'P-BR14FD + H2O -> ? (synthetic RNA substrate 5'P-BR14FD) [Escherichia coli, Escherichia coli K12]
Metals and ions: Mg2+ (RNase E requires a divalent metal ion for its activity. Mg2+ is the physiological divalent metal ion supporting activity of RNase E in vivo. Mg2+ and Mn2+ support significant rates of activity in vitro against natural RNAs, with Mn2+ being preferred. Both Mg2+ and Mn2+ also support cleavage of an oligonucleotide substrate with similar kinetic parameters for both ions) [Escherichia coli]; Mn2+ (RNase E requires a divalent metal ion for its activity. Mg2+ is the physiological divalent metal ion supporting activity of RNase E in vivo. Mg2+ and Mn2+ support significant rates of activity in vitro against natural RNAs, with Mn2+ being preferred. Both Mg2+ and Mn2+ also support cleavage of an oligonucleotide+substrate with similar kinetic parameters for both ions) [Escherichia coli]; Ca2+, Co3+, Cu2+ and Fe2+ are unable to support the activity of RNase E [Escherichia coli]; Ni2+ (RNase E requires a divalent metal ion for its activity. Mg2+ is the physiological divalent metal ion supporting activity of RNase E in vivo. Ni2+ and Zn2+ permits low levels of activity in vitro) [Escherichia coli]; Zn2+ (RNase E requires a divalent metal ion for its activity. Mg2+ is the physiological divalent metal ion supporting activity of RNase E in vivo. Ni2+ and Zn2+ permits low levels of activity in vitro) [Escherichia coli]
Function: physiological function (the enzyme participates in most aspects of RNA processing and degradation) [Escherichia coli]
Localisation: intracellular [Escherichia coli]
Variants: D303C (mutation results in nearly full loss of activity regardless of metal ion) [Escherichia coli]; D346C (the mutation leads to almost complete loss of activity dependent on Mg2+. The activity of the mutant enzyme is fully restored by the presence of Mn2+ with kinetic parameters fully equivalent to those of wild-type enzyme) [Escherichia coli]
Names used: RNase E [Escherichia coli]

Richards, J.; Belasco, J.G. Distinct requirements for 5-monophosphate-assisted RNA cleavage by Escherichia coli RNase E and RNase G (2016), J. Biol. Chem., 291, 5038-5048 .
Organisms: Escherichia coli
Substrates and products: oligonucleotide + H2O -> ? (preference for decay intermediates whose 5' end is monophosphorylated. The enzyme can tolerate any unpaired nucleotide (A, G, C, or U) at either of the first two positions, with only modest biases. The optimal spacing between the 5' end and the scissile phosphate is eight nucleotides. 5'-Monophosphate-assisted cleavage also occurs, albeit more slowly, when that spacing is greater or at most one nucleotide shorter than the optimum)
Function: physiological function (the enzyme plays an important role in RNA processing and decay in Escherichia coli)
Names used: RNase E

Bandyra, K.; Luisi, B. RNase E and the high-fidelity orchestration of RNA metabolism (2018), Microbiol. Spectr., 6, RWR-0008-2017.
Organisms: Caulobacter vibrioides, Escherichia coli, Escherichia coli K12
Protein: rne (P21513) [Escherichia coli, Escherichia coli K12]
Function: physiological function (in the degradation pathway of mRNA for Escherichia coli, the initial cleavage of a transcript by RNase E is followed closely by exonucleolytic degradation of the products by PNPase (polynucleotide phosphorylase), RNase II, or RNase R) [Caulobacter vibrioides, Escherichia coli]
Localisation: cytoplasmic membrane (the association of RNase E with the cytoplasmic membrane is required for optimal cell growth in Escherichia coli) [Escherichia coli]
Subunits: RNase E forms a degradosome assembly in which the canonical components associated with the CTD are a DEAD-box RNA helicase (RhlB), the glycolytic enzyme enolase, and the exoribonuclease PNPase [Escherichia coli]; RNase E forms a degradosome complex together with RhlB, the metabolic enzyme aconitase, PNPase, and the exoribonuclease RNase D [Caulobacter vibrioides]
Names used: RNase E [Caulobacter vibrioides, Escherichia coli]

Baumgardt, K.; Melior, H.; Madhugiri, R.; Thalmann, S.; Schikora, A.; McIntosh, M.; Becker, A.; Evguenieva-Hackenberg, E. RNase E and RNase J are needed for S-adenosylmethionine homeostasis in Sinorhizobium meliloti (2017), Microbiology, 163, 570-583 .
Organisms: Sinorhizobium meliloti, Sinorhizobium meliloti Rm2011
Protein: A0A2J0Z3F8 [Sinorhizobium meliloti, Sinorhizobium meliloti Rm2011]
Function: physiological function (the enzyme is required for S-adenosylmethionine homeostasis in Sinorhizobium meliloti) [Sinorhizobium meliloti]

Chao, Y.; Li, L.; Girodat, D.; Foerstner, K.U.; Said, N.; Corcoran, C.; ?miga, M.; Papenfort, K.; Reinhardt, R.; Wieden, H.J.; Luisi, B.F.; Vogel, J. InVivo cleavage map illuminates the central role of RNase E in coding and non-coding RNA pathways (2017), Mol. Cell, 65, 39-51 .
Organisms: Salmonella enterica
Natural substrates and products: RNA + H2O -> ? (RNase E processing of various precursor RNAs produces many small regulatory RNAs, constituting a major small-RNA biogenesis pathway in bacteria)
Substrates and products: RNA + H2O -> ? (RNase E cleaves numerous transcripts at preferred sites by sensing uridine as a 2-nt ruler)
Function: physiological function (RNase E processing of various precursor RNAs produces many small regulatory RNAs, constituting a major small-RNA biogenesis pathway in bacteria)

Bandyra, K.J.; Wandzik, J.M.; Luisi, B.F. Substrate recognition and autoinhibition in the central ribonuclease RNase E (2018), Mol. Cell, 72, 275-285.e4 .
Organisms: Escherichia coli, Escherichia coli K12
Protein: rne (P21513) [Escherichia coli, Escherichia coli K12]
Natural substrates and products: RNA + H2O -> ? [Escherichia coli, Escherichia coli K12]
Substrates and products: RNA + H2O -> ? (RNase E recognizes RNA secondary structure. Signature on the substrate 50 end recognizes and activates RNase E) [Escherichia coli, Escherichia coli K12]
Function: physiological function (RNase E is a central ribonuclease of RNA metabolism and post-transcriptional control of gene expression) [Escherichia coli]
Crystal structure: crystal structure of RNase E in complex with the sRNA RprA reveals a duplex recognition site that saddles an inter-protomer surface to help present substrates for cleavage [Escherichia coli]
Names used: RNase E [Escherichia coli]

Ait-Bara, S.; Carpousis, A.J. RNA degradosomes in bacteria and chloroplasts classification, distribution and evolution of RNase E homologs (2015), Mol. Microbiol., 97, 1021-1135 .
Organisms: Escherichia coli, Escherichia coli K12
Protein: rne (P21513) [Escherichia coli, Escherichia coli K12]
Function: evolution (characterization of the RNase E-PNPase interaction in alpha-proteobacteria, gamma-proteobacteria and cyanobacteria suggests that it arose independently several times during evolution, thus conferring an advantage in control and coordination of RNA processing and degradation) [Escherichia coli]; physiological function (RNase E is involved in the processing and degradation of nearly every transcript in Escherichia coli) [Escherichia coli]
Localisation: cytoplasmic membrane [Escherichia coli]
Names used: RNase E [Escherichia coli]

Hammarloef, D.L.; Bergman, J.M.; Garmendia, E.; Hughes, D. Turnover of mRNAs is one of the essential functions of RNase E (2015), Mol. Microbiol., 98, 34-45 .
Organisms: Salmonella enterica subsp. enterica serovar Typhimurium
Protein: rne (Q8ZQ17)
Function: physiological function (the enzyme is an essential bacterial endoribonuclease with a central role in processing tRNAs and rRNA, and turning over mRNAs)
Names used: RNase E

Behler, J.; Sharma, K.; Reimann, V.; Wilde, A.; Urlaub, H.; Hess, W. The host-encoded RNase e endonuclease as the crRNA maturation enzyme in a CRISPR-Cas subtype III-Bv system (2018), Nat. Microbiol., 3, 367-377 .
Organisms: Synechocystis sp. PCC 6803
Protein: rne (P72656)
Function: physiological function (RNase E endonuclease is the crRNA maturation enzyme in a CRISPR-Cas subtype III-Bv system. Overexpression of RNase E leads to overaccumulation and knock-down to the reduced accumulation of crRNAs in vivo. RNase E is the limiting factor for CRISPR complex formation)

Mohanty, B.K.; Petree, J.R.; Kushner, S.R. Endonucleolytic cleavages by RNase E generate the mature 3 termini of the three proline tRNAs in Escherichia coli (2016), Nucleic Acids Res., 44, 6350-6362 .
Organisms: Escherichia coli, Escherichia coli MG1693
Substrates and products: proK primary transcript + H2O -> ? (RNase E is primarily responsible for the endonucleolytic removal of the entire Rho-independent transcription terminator associated with the proK, proL and proM primary transcripts by cleaving immediately downstream of the CCA determinant) [Escherichia coli, Escherichia coli MG1693]; proL primary transcript + H2O -> ? (RNase E is primarily responsible for the endonucleolytic removal of the entire Rho-independent transcription terminator associated with the proK, proL and proM primary transcripts by cleaving immediately downstream of the CCA determinant) [Escherichia coli, Escherichia coli MG1693]; proM primary transcript + H2O -> ? (RNase E is primarily responsible for the endonucleolytic removal of the entire Rho-independent transcription terminator associated with the proK, proL and proM primary transcripts by cleaving immediately downstream of the CCA determinant) [Escherichia coli, Escherichia coli MG1693]
Function: physiological function (proline tRNAs are matured at the 3' end primarily by a direct RNase E endonucleolytic cleavage. RNase E is primarily responsible for the endonucleolytic removal of the entire Rho-independent transcription terminator associated with the proK, proL and proM primary transcripts by cleaving immediately downstream of the CCA determinant) [Escherichia coli]
Names used: RNase E [Escherichia coli]

Taghbalout, A.; Rothfield, L. RNaseE and the other constituents of the RNA degradosome are components of the bacterial cytoskeleton (2007), Proc. Natl. Acad. Sci. USA, 104, 1667-1672 .
Organisms: Escherichia coli, Escherichia coli K12 PB103
Protein: rne (P21513) [Escherichia coli, Escherichia coli K12 PB103]
Function: physiological function (RNaseE is the main component of the RNA degradosome of Escherichia coli, which plays an essential role in RNA processing and decay) [Escherichia coli]
Localisation: intracellular (RNaseE is organized as a cytoskeletal structure in vivo. RNaseE and the other known degradosome components (RNA helicase B, polynucleotide phosphorylase, and enolase) are organized as helical filamentous structures that coil around the length of the cell. These resemble the helical structures formed by the MreB and MinD cytoskeletal proteins. Formation of the RNaseE cytoskeletal-like structure requires an internal domain of the protein that does not include the domains required for any of its known interactions or the minimal domain required for endonuclease activity. The constituents of the RNA degradosome are components of the Escherichia coli cytoskeleton, either assembled as a primary cytoskeletal structure or secondarily associated with another underlying cytoskeletal element) [Escherichia coli]
Names used: RNaseE [Escherichia coli]

Bayas, C.A.; Wang, J.; Lee, M.K.; Schrader, J.M.; Shapiro, L.; Moerner, W.E. Spatial organization and dynamics of RNase E and ribosomes in Caulobacter crescentus (2018), Proc. Natl. Acad. Sci. USA, 115, E3712-E3721 .
Organisms: Caulobacter vibrioides
Localisation: RNase E forms clusters along the central axis of the cell. A decrease in confinement and clustering is observed upon transcription inhibition and subsequent depletion of nascent RNA, suggesting that RNA substrate availability for processing, degradation, and translation facilitates confinement and clustering. RNase E cluster positions correlates with the subcellular location of chromosomal loci of two highly transcribed rRNA genes, suggesting that the function of RNase E in rRNA processing occurs at the site of rRNA synthesis
Names used: RNase E